Data on one enzyme class from the literature (BRENDA)

Natural substrates and products:
- ATP + acarbose -> ADP + acarbose 7'''-phosphate; Actinoplanes sp., Actinoplanes sp. SN 223/29 [Drepper 1996, Zhang 2002]

Substrates and products:
- ATP + acarbose -> ADP + acarbose 7'''-phosphate (high specificity for acarbose and some related compounds containing the pseudodisaccharide moiety. No activity with glucose, maltose, maltotriose, maltotetraose, streptomycin, kanamycin, neomycin); Actinoplanes sp., Actinoplanes sp. SN 223/29 [Drepper 1996]
- ATP + acarbose -> ADP + acarbose 7'''-phosphate (the enzyme does not use monomeric cyclitol precursors as substrates. No activity with 2-epi-5-epi-valiolone, 2-epi-5-epi-valiolol, 1-epi-2-epi-5-epi-valiolol, 1-epi-5-epi-valiolol, 5-epi-valiolol, 1-epi-valienol, valienol); Actinoplanes sp. [Zhang 2002]

KM:
- 0.47 mM for ATP (pH 7.8, 30°C); Actinoplanes sp. [Drepper 1996]
- 0.81 mM for acarbose (pH 7.8, 30°C); Actinoplanes sp. [Drepper 1996]

Localisation:
- cytosol; Actinoplanes sp. [Wendler 2013]

Subunits:
- x * 31500, calculated, x * 30000, SDS-PAGE; Actinoplanes sp. [Wendler 2013]

Molecular weight:
- 30000 Da (x * 31500, calculated, x * 30000, SDS-PAGE); Actinoplanes sp. [Wendler 2013]
- 31500 Da (x * 31500, calculated, x * 30000, SDS-PAGE); Actinoplanes sp. [Wendler 2013]
- 36200 Da (gel filtration); Actinoplanes sp. [Drepper 1996]

pH optimum:
- 7.8 (assay at); Actinoplanes sp. [Drepper 1996]

Temperature optimum:
- 30 °C (assay at); Actinoplanes sp. [Drepper 1996]

pI:
- 5.5 (calculated and isoelectric focusing); Actinoplanes sp. [Wendler 2013]

Cloning:
- expression in Escherichia coli; Actinoplanes sp. [Zhang 2002]

Enzyme: EC 2.7.1.187: acarbose 7IV-phosphotransferase.
Synonyms: acarbose 7-kinase, AcbK
Protein:
- Actinoplanes sp., Actinoplanes sp. SN 223/29 [Drepper 1996]
- acbK (Q8RMD4); Actinoplanes sp. [Zhang 2002, Wendler 2013]
Names used:
- acarbose 7-kinase; Actinoplanes sp. [Drepper 1996]
- AcbK; Actinoplanes sp. [Zhang 2002]

References:
[Drepper 1996] Drepper, A.; Pape, H. Acarbose 7-phosphotransferase from Actinoplanes sp.: purification, properties, and possible physiological function (1996), J. Antibiot., 49, 664-668.
[Zhang 2002] Zhang, C.S.; Stratmann, A.; Block, O.; Brückner, R.; Podeschwa, M.; Altenbach, H.J.; Wehmeier, U.F.; Piepersberg, W. Biosynthesis of the C(7)-cyclitol moiety of acarbose in Actinoplanes species SE50/110. 7-O-Phosphorylation of the initial cyclitol precursor leads to proposal of a new biosynthetic pathway (2002), J. Biol. Chem., 277, 22853-22862.
[Wendler 2013] Wendler, S.; Huertgen, D.; Kalinowski, J.; Klein, A.; Niehaus, K.; Schulte, F.; Schwientek, P.; Wehlmann, H.; Wehmeier, U.F.; Puehler, A. The cytosolic and extracellular proteomes of Actinoplanes sp. SE50/110 led to the identification of gene products involved in acarbose metabolism (2013), J. Biotechnol., 167, 178-189.